Sarcolipin (gene SLN, UniProt O00631, HMDBP07989, locus 11q22-q23)

Organism: Homo sapiens
Location: Single-pass membrane protein; Sarcoplasmic reticulum membrane
General function: Involved in enzyme regulator activity
Domains: Sarcolipin (PF05366)

Associated metabolites
Calcium

Gene Ontology
Component: membrane; cell part
Function: enzyme regulator activity

References
PMID 9367679, PMID 11781085